MNXR169147: reaction in the MetaNetX namespace

Reaction: N-acetylneuraminate (MNXM1106046) + a beta-D-galactosyl-(1->4)-beta-D-glucosyl-(1<->1)-ceramide (MNXM732110) = a ganglioside GM3 (MNXM114649) + H2O (WATER)
Mass and charge balanced.
Compounds:
- N-acetylneuraminate (MNXM1106046; chebi:35418), C11H18NO9, charge -1, SMILES CC(=O)N[C@H]1[C@H]([C@H](O)[C@H](O)CO)OC(O)(C(=O)[O-])C[C@@H]1O
- a beta-D-galactosyl-(1->4)-beta-D-glucosyl-(1<->1)-ceramide (MNXM732110; chebi:79208), C16H27NO13*2, charge 0, SMILES [*]C(=O)N[C@@H](CO[C@@H]1O[C@H](CO)[C@@H](O[C@@H]2O[C@H](CO)[C@H](O)[C@H](O)[C@H]2O)[C@H](O)[C@H]1O)[C@@H]([*])O
- a ganglioside GM3 (MNXM114649; chebi:79210), C27H43N2O21*2, charge -1, SMILES [*]C(=O)N[C@@H](CO[C@@H]1O[C@H](CO)[C@@H](O[C@@H]2O[C@H](CO)[C@H](O)[C@H](O[C@]3(C(=O)[O-])C[C@H](O)[C@@H](NC(C)=O)[C@H]([C@H](O)[C@H](O)CO)O3)[C@H]2O)[C@H](O)[C@H]1O)[C@@H]([*])O
- H2O (WATER; mnx:WATER), H2O, charge 0, SMILES [H]O[H]

The same reaction in each source database:
- Rhea 48136: a ganglioside GM3 + H2O = a beta-D-galactosyl-(1->4)-beta-D-glucosyl-(1<->1)-ceramide + N-acetylneuraminate
